Sphingosine
Organism: Homo sapiens

Receptors in cell-cell communication lists:
- TRPM3 (Transient receptor potential cation channel subfamily M member 3): listed by MEBOCOST, MetaLinksDB; metabolite receptor; channel; metabolite activation